Liafensine (USAN/INN)
KEGG drug D10443

[Properties]
- Formula: C24H22N4
- Exact mass: 366.1844
- Mol weight: 366.46

[Efficacy]
- Antidepressant, Serotonin-noradrenaline reuptake inhibitor (SNRI)

[Targets]
- SLC6A4 (HTT)
- SLC6A2 (NAT1)

[Pathways of the targets]
- Synaptic vesicle cycle (hsa04721)
- Serotonergic synapse (hsa04726)

[Classification]
- Target-based classification of drugs > Transporters > Solute carrier family > SLC6 > SLC6A2 (NAT1)
- Target-based classification of drugs > Transporters > Solute carrier family > SLC6 > SLC6A4 (HTT)

[Cross-references]
- CAS: 1198790-53-2
- PubChem: 172232536
- ChEBI: 177531
